4-(bis(2-methoxyethyl)amino)-2,7-dimethyl-8-(2-methyl-4-methoxyphenyl)pyrazolo(1,5-a)-1,3,5-triazine
organism not stated, Comparative Toxicogenomics Database, MeSH C547926

Interactions in context:
- 4-(bis(2-methoxyethyl)amino)-2,7-dimethyl-8-(2-methyl-4-methoxyphenyl)pyrazolo(1,5-a)-1,3,5-triazine binds to and results in decreased activity of CRHR1 protein (PMID 21618986)
